EC 3.4.11.4: tripeptide aminopeptidase (BRENDA) (part 1 of 2)

Protein:
- Cavia porcellus, Rattus norvegicus, Saccharomyces cerevisiae, Oryctolagus cuniculus, Salmonella enterica subsp. enterica serovar Typhimurium, Geobacillus stearothermophilus, Sus scrofa, Pediococcus pentosaceus, Bos taurus, Homo sapiens, Bacillus subtilis, Latilactobacillus sakei, Arabidopsis thaliana, Mus musculus, Caenorhabditis elegans, Porphyromonas gingivalis, Serratia marcescens, Escherichia coli [Morgan 1986, Morgan 1985, Frick 1985, Sachs 1982, Parker 1980, Wells 1979, Doumeng 1979, Strauch 1983, Balerna 1974, Chenoweth 1973a, Chenoweth 1973b, Simitsopoulou 1997, Hiraoka 1993, Lees 1990, Watanabe 1992, Park 1999, Mantle 1991, Sanz 1998, Hakansson 2000, Hakansson 2002, Cha 2000, Walus 2005, Book 2005, Naujokat 2007, Levengood 2008]
- further papers [Hong 2007, Bhutani 2007, McKay 2007, Basler 2007, Endert 2008, Lindas 2007, Firat 2007, Ito 2006, Xu 2008, Chikuma 2007, Huai 2008, Tholander 2007, Kazakov 2008, Bhosale 2010]
- AJ005; Escherichia coli, Escherichia coli AJ005 [Hermsdorf 1978]
- japanese monkey; Macaca fuscata [Hayashi 1980]
- lactis NCDO 712; Lactococcus lactis [Mulholland 1993]
- pepT (Q9L4G1); Lactobacillus helveticus [Savijoki 2000]

Natural substrates and products:
- the enzyme digests peptide products of the 26S proteasome and other endopeptidases into tripeptides; Arabidopsis thaliana [Book 2005]
- tripeptides + H2O -> ? (e.g. Met-Leu-Tyr: chemotactic factor, Gly-His-Lys: liver growth factor, slow hydrolysis); Rattus norvegicus [Sachs 1982]

Substrates and products:
- no activity with Gly-Pro-beta-naphthylamide, Z-Gly-Pro-beta-naphthylamide, Z-Gly-Ala-Pro-beta-naphthylamide, Z-Ala-Gly-Pro-beta-naphthylamide, Gly-Ala-Gly-Pro-beta-naphthylamide, Z-Gly-Ala-Gly-Pro-beta-naphthylamide, and Ala-Gly-Ala-Gly-Pro-beta-naphthylamide; Serratia marcescens [Ito 2006]
- no digestion is observed against Lys-Lys-(Gln)30-Lys-Lys; Oryctolagus cuniculus [Bhutani 2007]
- (Gln)17-Arg-Arg-Gly-Arg-Arg + H2O -> (Gln)14-Arg-Arg-Gly-Arg-Arg + Gln-Gln-Gln (little activity); Oryctolagus cuniculus [Bhutani 2007]
- (Gln)20-Arg-Arg-Gly-Arg-Arg + H2O -> (Gln)17-Arg-Arg-Gly-Arg-Arg + Gln-Gln-Gln (little activity); Oryctolagus cuniculus [Bhutani 2007]
- Ala-Ala-Ala + H2O -> Ala + Ala-Ala (26% of the activity with Met-Gly-Gly); Lactobacillus helveticus [Savijoki 2000]
- Ala-Ala-Phe-4-methylcoumarin 7-amide + H2O -> ?; Homo sapiens [Lees 1990, Mantle 1991]
- Ala-Ala-Phe-7-amido-4-methylcoumarin + H2O -> ?; Mus musculus, Homo sapiens [Hong 2007, Basler 2007]
- Ala-Ala-Phe-7-amido-4-methylcoumarin + H2O -> Ala-Ala-Phe + 7-amino-4-methylcoumarin; Homo sapiens, Arabidopsis thaliana, Mus musculus, Rattus norvegicus [Walus 2005, Book 2005, Firat 2007, Chikuma 2007]
- Ala-Ala-Phe-p-nitroanilide + H2O -> Ala-Ala-Phe + p-nitroaniline; Rattus norvegicus [Watanabe 1992]
- Ala-Phe-Pro-beta-naphthylamide + H2O -> Ala-Phe-Pro + beta-naphthylamine; Serratia marcescens, Porphyromonas gingivalis [Ito 2006, Xu 2008]
- angiotensin II + H2O -> ?; Homo sapiens [Lees 1990]
- angiotensin III + H2O -> ?; Rattus norvegicus [Watanabe 1992]
- Arg-Ala-Arg + H2O -> Arg + Ala-Arg; Homo sapiens [Tholander 2007]
- Arg-Ser-Arg + H2O -> Arg + Ser-Arg; Homo sapiens [Tholander 2007]
- casein + H2O -> ? (assay at pH 8.0, 37°C); Escherichia coli [Bhosale 2010]
- cholecystokinin octapeptide + H2O -> ?; Homo sapiens [Lees 1990]
- des-Tyr-dynorphin A1-8 + H2O -> ?; Rattus norvegicus [Watanabe 1992]
- enkephalin + H2O -> ?; Homo sapiens [Lees 1990]
- Gly-7-amido-4-methylcoumarin + H2O -> 7-amino-4-methylcoumarin + Gly (assay at pH 8.0, 37°C); Escherichia coli [Bhosale 2010]
- Gly-Ala-Pro-beta-naphthylamide + H2O -> Gly-Ala-Pro + beta-naphthylamine; Serratia marcescens, Porphyromonas gingivalis [Ito 2006, Xu 2008]
- Gly-Gly-Gly + H2O -> Gly + Gly-Gly; Oryctolagus cuniculus, Sus scrofa [Doumeng 1979, Chenoweth 1973a]
- Gly-Gly-Phe + H2O -> Gly + Gly-Phe; Lactococcus lactis, Latilactobacillus sakei [Mulholland 1993, Sanz 1998]
- Gly-Leu-Tyr + H2O -> Gly + Leu-Tyr; Geobacillus stearothermophilus [Balerna 1974]
- Gly-Leu-Tyr + H2O -> Gly + Leu-Tyr (15% of the activity with Met-Gly-Gly); Lactobacillus helveticus [Savijoki 2000]
- L-Ala-Gly-Gly + H2O -> L-Ala + Gly-Gly; Oryctolagus cuniculus [Doumeng 1979]
- L-Ala-L-Ala-D-Ala + H2O -> L-Ala + L-Ala-D-Ala; Oryctolagus cuniculus [Doumeng 1979]
- L-Ala-L-Ala-L-Ala + H2O -> L-Ala + L-Ala-L-Ala; Oryctolagus cuniculus, Bos taurus, Latilactobacillus sakei [Doumeng 1979, Hiraoka 1993, Sanz 1998]
- L-Ala-L-Ala-L-Phe-7-amido-4-methylcoumarin + H2O -> 7-amino-4-methylcoumarin + L-Ala-L-Ala-L-Phe (assay at pH 8.0, 37°C); Escherichia coli [Bhosale 2010]
- L-Asp-7-amido-4-methylcoumarin + H2O -> 7-amino-4-methylcoumarin + L-Asp (assay at pH 8.0, 37°C); Escherichia coli [Bhosale 2010]
- L-Gln-7-amido-4-methylcoumarin + H2O -> 7-amino-4-methylcoumarin + L-Gln (assay at pH 8.0, 37°C); Escherichia coli [Bhosale 2010]
- L-Leu-7-amido-4-methylcoumarin + H2O -> 7-amino-4-methylcoumarin + L-Leu (assay at pH 8.0, 37°C); Escherichia coli [Bhosale 2010]
- L-Lys-4-nitroanilide + H2O -> 4-nitroaniline + L-Lys (assay at pH 8.0, 37°C); Escherichia coli [Bhosale 2010]
- L-Met-7-amido-4-methylcoumarin + H2O -> 7-amino-4-methylcoumarin + L-Met (assay at pH 8.0, 37°C); Escherichia coli [Bhosale 2010]
- L-Met-L-Met-L-Met + H2O -> L-Met + L-Met-L-Met; Cavia porcellus, Saccharomyces cerevisiae [Morgan 1985, Parker 1980]
- L-Phe-Gly-Gly + H2O -> L-Phe + Gly-Gly; Cavia porcellus, Rattus norvegicus, Macaca fuscata, Latilactobacillus sakei [Morgan 1985, Sachs 1982, Hayashi 1980, Sanz 1998]
- L-Pro-7-amido-4-methylcoumarin + H2O -> 7-amino-4-methylcoumarin + L-Pro (assay at pH 8.0, 37°C); Escherichia coli [Bhosale 2010]
- L-Pro-Gly-Gly + H2O -> L-Pro + Gly-Gly; Oryctolagus cuniculus [Doumeng 1979]
- L-Thr-7-amido-4-methylcoumarin + H2O -> 7-amino-4-methylcoumarin + L-Thr (assay at pH 8.0, 37°C); Escherichia coli [Bhosale 2010]
- L-Trp-7-amido-4-methylcoumarin + H2O -> 7-amino-4-methylcoumarin + L-Trp (assay at pH 8.0, 37°C); Escherichia coli [Bhosale 2010]
- L-Tyr-7-amido-4-methylcoumarin + H2O -> 7-amino-4-methylcoumarin + L-Tyr (assay at pH 8.0, 37°C); Escherichia coli [Bhosale 2010]
- Leu-Gly-Gly + H2O -> Leu + Gly-Gly; Cavia porcellus, Rattus norvegicus, Escherichia coli, Escherichia coli AJ005, Bacillus subtilis [Morgan 1986, Frick 1985, Hermsdorf 1978, Park 1999]
- Leu-Gly-Gly + H2O -> Leu + Gly-Gly (34% of the activity with Met-Gly-Gly); Lactobacillus helveticus [Savijoki 2000]
- Leu-Gly-Gly + H2O -> Leu + Gly-Gly (D-Leu); Geobacillus stearothermophilus [Balerna 1974]
- Leu-Gly-Gly + H2O -> Leu + Gly-Gly (Hyp, Thr, His); Sus scrofa [Chenoweth 1973a]
- Leu-Gly-Gly + H2O -> Leu + Gly-Gly (Leu can be replaced by Ala, Phe, Gly-Pro); Rattus norvegicus, Oryctolagus cuniculus, Sus scrofa [Sachs 1982, Doumeng 1979, Chenoweth 1973a]
- Leu-Gly-Gly + H2O -> Leu + Gly-Gly (Leu can be replaced by Phe); Latilactobacillus sakei [Sanz 1998]
- Leu-Gly-Gly + H2O -> Leu + Gly-Gly (Leu can be replaced by Phe and Trp); Pediococcus pentosaceus [Simitsopoulou 1997]
- Leu-Gly-Gly + H2O -> Leu + Gly-Gly (Leu can be replaced by Pro and Ala); Bos taurus [Hiraoka 1993]
- Leu-Gly-Gly + H2O -> Leu + Gly-Gly (Tyr); Macaca fuscata, Sus scrofa [Hayashi 1980, Chenoweth 1973a]
- Leu-Leu-Ala + H2O -> Leu + Leu-Ala (33% of the activity with Met-Gly-Gly); Lactobacillus helveticus [Savijoki 2000]
- Leu-Leu-Leu + H2O -> Leu + Leu-Leu (15% of the activity with Met-Gly-Gly); Lactobacillus helveticus [Savijoki 2000]
- Lys-Gly-Gly + H2O -> Lys + Gly-Gly (13% of the activity with Met-Gly-Gly); Lactobacillus helveticus [Savijoki 2000]
- Met-Ala-Ser + H2O -> ?; Bacillus subtilis [Park 1999]
- Met-Ala-Ser + H2O -> Met + Ala-Ser; Bacillus subtilis [Cha 2000]
- Met-Gly-Gly + H2O -> Met + Gly-Gly; Escherichia coli, Escherichia coli AJ005, Lactobacillus helveticus [Hermsdorf 1978, Savijoki 2000]
- microcin C + H2O -> ? (microcin C is processed to a nonhydrolyzable analog of aspartyl-adenylate); Escherichia coli [Kazakov 2008]
- neurokinin alpha + H2O -> ?; Homo sapiens [Lees 1990]
- oxidized insulin B chain + H2O -> ? (assay at pH 8.0, 37°C); Escherichia coli [Bhosale 2010]
- Ser-Ser-Ser + H2O -> ?; Latilactobacillus sakei [Sanz 1998]
- Tyr-Gly-Gly + H2O -> Tyr + Gly-Gly (11% of the activity with Met-Gly-Gly); Lactobacillus helveticus [Savijoki 2000]

Metals and ions:
- no metalloenzyme; Cavia porcellus [Morgan 1985]
- Ca2+ (stimulates); Pediococcus pentosaceus [Simitsopoulou 1997]
- Co2+ (activates); Bacillus subtilis [Park 1999]
- Co2+ (activates, half-maximal activity at 1700 nM); Bacillus subtilis [Cha 2000]
- Mg2+ (activation to 120% of control be 0.1 mM, activation to 168% of control by 1.0 mM); Lactobacillus helveticus [Savijoki 2000]
- Mg2+ (stimulates); Pediococcus pentosaceus [Simitsopoulou 1997]
- Mn2+ (activates); Bacillus subtilis [Cha 2000]
- Mn2+ (stimulates); Pediococcus pentosaceus, Latilactobacillus sakei [Simitsopoulou 1997, Sanz 1998]
- Zn2+ (0.5 mol per subunit); Sus scrofa [Chenoweth 1973a]
- Zn2+ (1 mol per mol of enzyme); Oryctolagus cuniculus [Doumeng 1979]
- Zn2+ (activates, half-maximal activity at 650 nM. The enzyme is likely to be a Zn2+-dependent metalloenzyme, N-terminal region stabilizes Zn2+-binding. Atomic absorption spectroscopy reveals 0.26 atoms of Zn2+ per molecule. When the enzyme is denatured with 6 M guanidine hydrochloride and refolded in the presence of 4 mM Zn2+, it contains 0.53 atoms of Zn2+ per molecule with 1.5fold increase in activity); Bacillus subtilis [Cha 2000]
- Zn2+ (activation to 112% of control by 0.1 mM); Lactobacillus helveticus [Savijoki 2000]
- Zn2+ (the two Zn2+ are separated by 3.3 A and are coordinated by five carboxylate and histidine ligands); Salmonella enterica subsp. enterica serovar Typhimurium [Hakansson 2002]

Activators (+):
- 2-mercaptoethanol (activates); Bos taurus [Hiraoka 1993]

Inhibitors (-):
- 1,10-phenanthroline; Cavia porcellus, Macaca fuscata, Escherichia coli, Geobacillus stearothermophilus, Sus scrofa, Pediococcus pentosaceus, Bacillus subtilis, Latilactobacillus sakei [Morgan 1985, Hayashi 1980, Hermsdorf 1978, Balerna 1974, Chenoweth 1973a, Simitsopoulou 1997, Park 1999, Sanz 1998, Bhosale 2010]
- 1,10-phenanthroline (1 mM, complete inhibition); Lactobacillus helveticus [Savijoki 2000]
- 1,10-phenanthroline (strongly inhibitory at 1 mM); Rattus norvegicus [Chikuma 2007]
- 2,5-diamino-8-carbamimidamido-N-(4,8-diamino-5-methyl-1-methylidene-2,3,7-trioxononyl)-4-oxooctanamide (potent inhibitor); Homo sapiens [Levengood 2008]
- 2-mercaptoethanol; Pediococcus pentosaceus, Latilactobacillus sakei [Simitsopoulou 1997, Sanz 1998]
- 2-mercaptoethanol (0.1 mM, 42% inhibition); Lactobacillus helveticus [Savijoki 2000]
- 5,5'-dithiobis(2-nitrobenzoate); Sus scrofa [Chenoweth 1973a]
- 5-5'-dithiobis(2-nitrobenzoic acid); Bos taurus [Hiraoka 1993]
- Ala-Ala-Phe chloromethyl ketone; Rattus norvegicus [Watanabe 1992]
- Ala-Ala-Phe-chloromethyl ketone (85-90% inhibition at 1 mM); Rattus norvegicus [Chikuma 2007]
- Ala-Ala-Phe-chloromethylketone; Arabidopsis thaliana, Homo sapiens, Mus musculus [Book 2005, Hong 2007]
- Ala-Ala-Phe-chloromethylketone (80% inhibition at 0.04 mM); Homo sapiens [Basler 2007]
- Ala-Ile-pyrrolidin-2-yl boronic acid; Porphyromonas gingivalis [Xu 2008]
- Amino aldehydes (e.g. leucinal, prolinal, alaninal); Rattus norvegicus [Frick 1985]
- antipain; Rattus norvegicus [Sachs 1982]
- bacitracin; Bos taurus [Hiraoka 1993]
- bestatin; Cavia porcellus, Rattus norvegicus, Macaca fuscata, Bos taurus, Homo sapiens, Latilactobacillus sakei, Escherichia coli [Morgan 1985, Frick 1985, Sachs 1982, Hayashi 1980, Hiraoka 1993, Mantle 1991, Sanz 1998, Bhosale 2010]
- butabindide; Arabidopsis thaliana, Homo sapiens, Mus musculus [Book 2005, Hong 2007, Endert 2008]
- butabindide (85% inhibition at 0.1 mM); Homo sapiens [Basler 2007]
- Ca2+; Escherichia coli, Bacillus subtilis [Hermsdorf 1978, Park 1999]
- Ca2+ (partial inhibition at 1 mM); Rattus norvegicus [Chikuma 2007]
- Carboxy-o-phenanthroline; Sus scrofa [Chenoweth 1973a]
- Cd2+; Rattus norvegicus, Homo sapiens [Sachs 1982, Lees 1990, Mantle 1991]
- Cd2+ (0.1 mM, complete inhibition); Lactobacillus helveticus [Savijoki 2000]
- chymostatin; Rattus norvegicus [Sachs 1982]
- Co2+; Cavia porcellus, Escherichia coli [Morgan 1985, Hermsdorf 1978]
- Co2+ (0.1 mM, 72% inhibition); Lactobacillus helveticus [Savijoki 2000]
- Cu2+; Cavia porcellus, Rattus norvegicus, Escherichia coli, Pediococcus pentosaceus, Homo sapiens [Morgan 1985, Sachs 1982, Hermsdorf 1978, Simitsopoulou 1997, Lees 1990, Mantle 1991]
- Cu2+ (0.1 mM, complete inhibition); Lactobacillus helveticus [Savijoki 2000]
- Cu2+ (strongly inhibitory at 1 mM); Rattus norvegicus [Chikuma 2007]
- D-3-thio-2-methylpropanyl proline; Rattus norvegicus [Sachs 1982]
- diisopropylfluorophosphate (strongly inhibitory at 1 mM); Rattus norvegicus [Chikuma 2007]
- dithiothreitol; Pediococcus pentosaceus, Latilactobacillus sakei [Simitsopoulou 1997, Sanz 1998]
- dithiothreitol (0.1 mM, 72% inhibition); Lactobacillus helveticus [Savijoki 2000]
- EDTA; Macaca fuscata, Oryctolagus cuniculus, Geobacillus stearothermophilus, Pediococcus pentosaceus, Bacillus subtilis, Latilactobacillus sakei [Hayashi 1980, Doumeng 1979, Balerna 1974, Simitsopoulou 1997, Park 1999, Sanz 1998]
- EDTA (0.1 mM, 90% inhibition); Bacillus subtilis [Cha 2000]
- EDTA (0.1 mM, complete inhibition); Lactobacillus helveticus [Savijoki 2000]
- EDTA (partial inhibition at 1 mM); Rattus norvegicus [Chikuma 2007]
- EGTA; Macaca fuscata [Hayashi 1980]
- EGTA (0.1 mM, complete inhibition); Lactobacillus helveticus [Savijoki 2000]
- Fe2+; Bacillus subtilis [Park 1999]
- Fe2+ (partial inhibition at 1 mM); Rattus norvegicus [Chikuma 2007]
- Hg2+; Escherichia coli, Pediococcus pentosaceus, Homo sapiens, Rattus norvegicus, Bacillus subtilis [Hermsdorf 1978, Simitsopoulou 1997, Lees 1990, Watanabe 1992, Park 1999, Mantle 1991]
- Hg2+ (strongly inhibitory at 0.1 mM); Rattus norvegicus [Chikuma 2007]
- iodoacetate; Rattus norvegicus [Sachs 1982]
- iodoacetic acid (partial inhibition at 1 mM); Rattus norvegicus [Chikuma 2007]
- L-Leu; Rattus norvegicus [Sachs 1982]
- L-Leu-Gly-Gly (substrate inhibition); Rattus norvegicus [Sachs 1982]
- Met-enkephalin; Rattus norvegicus [Sachs 1982]
- Met-Leu-Tyr; Rattus norvegicus [Sachs 1982]
- Mg2+ (partial inhibition at 1 mM); Rattus norvegicus [Chikuma 2007]
- Mg2+ (slightly); Escherichia coli [Hermsdorf 1978]
- Mn2+ (0.1 mM, 53% inhibition); Lactobacillus helveticus [Savijoki 2000]
- Mn2+ (partial inhibition at 1 mM); Rattus norvegicus [Chikuma 2007]
- molybdate; Cavia porcellus [Morgan 1985]
- N-ethylmaleimide; Rattus norvegicus, Macaca fuscata, Sus scrofa, Homo sapiens [Sachs 1982, Hayashi 1980, Chenoweth 1973a, Lees 1990, Watanabe 1992, Mantle 1991]
- N-ethylmaleimide (partial inhibition at 1 mM); Rattus norvegicus [Chikuma 2007]
- Ni2+; Pediococcus pentosaceus, Bacillus subtilis [Simitsopoulou 1997, Park 1999]
- o-phenanthroline; Bos taurus [Hiraoka 1993]
- O3-tertiary-butyl-threonylphenylalanylproline; Cavia porcellus [Morgan 1986, Morgan 1985]
- p-chloromercuribenzoate; Macaca fuscata [Hayashi 1980]
- p-chloromercuriphenyl sulfonic acid; Rattus norvegicus [Watanabe 1992]
- p-chloromercuriphenylsulfonic acid (strongly inhibitory at 1 mM); Rattus norvegicus [Chikuma 2007]
- p-hydroxymercuribenzoate; Cavia porcellus, Rattus norvegicus, Sus scrofa [Morgan 1985, Wells 1979, Chenoweth 1973a]
- p-Hydroxymercuriphenyl sulfonate; Homo sapiens [Lees 1990, Mantle 1991]
- Pb2+; Rattus norvegicus [Sachs 1982]
- pepstatin; Rattus norvegicus, Escherichia coli [Watanabe 1992, Bhosale 2010]
- Phenylmethanesulfonylfluoride; Rattus norvegicus [Sachs 1982]
- phenylmethylsulfonyl fluoride (0.1 mM, 89% inhibition); Lactobacillus helveticus [Savijoki 2000]
- PMSF; Arabidopsis thaliana [Book 2005]
- puromycin; Homo sapiens [Mantle 1991]
- Sn2+; Latilactobacillus sakei [Sanz 1998]
- tosyl-L-lysine-chloromethylketone; Macaca fuscata [Hayashi 1980]
- tosyl-phenylalanine-chloromethylketone; Rattus norvegicus [Sachs 1982]
- Tripeptides with Pro in N-terminal position; Rattus norvegicus [Sachs 1982]
- Z-Gly-Leu-Ala-OH; Homo sapiens, Mus musculus [Hong 2007]
- Zn2+; Cavia porcellus, Rattus norvegicus, Macaca fuscata, Escherichia coli, Sus scrofa, Homo sapiens, Latilactobacillus sakei [Morgan 1985, Sachs 1982, Hayashi 1980, Hermsdorf 1978, Chenoweth 1973a, Lees 1990, Mantle 1991, Sanz 1998]
- Zn2+ (1.0 mM, 91% inhibition); Lactobacillus helveticus [Savijoki 2000]
- Zn2+ (partial inhibition at 1 mM); Rattus norvegicus [Chikuma 2007]

Ki:
- 0.00002 mM for 2,5-diamino-8-carbamimidamido-N-(4,8-diamino-5-methyl-1-methylidene-2,3,7-trioxononyl)-4-oxooctanamide; Homo sapiens [Levengood 2008]
- 0.0000881 mM for Ala-Ile-pyrrolidin-2-yl boronic acid (wild type enzyme, in 20 mM Tris-HCl (pH 7.0) at 37°C); Porphyromonas gingivalis [Xu 2008]
- 0.00021 mM for butabindide; Arabidopsis thaliana [Book 2005]
- 0.0488 mM for Ala-Ile-pyrrolidin-2-yl boronic acid (mutant enzyme E363A, in 20 mM Tris-HCl (pH 7.0) at 37°C); Porphyromonas gingivalis [Xu 2008]

KM:
- 0.0012 mM for Arg-Ser-Arg (calculated value, wild type enzyme); Homo sapiens [Tholander 2007]
- 0.0065 mM for Arg-Ala-Arg (calculated value, wild type enzyme); Homo sapiens [Tholander 2007]
- 0.076 mM for Ala-Ala-Phe-7-amido-4-methylcoumarin (pH 5.0, 37°C, mutant enzyme S475A); Homo sapiens [Walus 2005]
- 0.098 mM for Ala-Ala-Phe-7-amido-4-methylcoumarin (pH 5.0, 37°C, wild-type enzyme); Homo sapiens [Walus 2005]
- 0.105 mM for Ala-Ala-Phe-7-amido-4-methylcoumarin (pH 5.0, 37°C, mutant enzyme D276A); Homo sapiens [Walus 2005]
- 0.111 mM for Ala-Ala-Phe-7-amido-4-methylcoumarin (pH 5.0, 37°C, mutant enzyme D360A); Homo sapiens [Walus 2005]
- 0.118 mM for Ala-Ala-Phe-7-amido-4-methylcoumarin (pH 5.0, 37°C, mutant enzyme E272A); Homo sapiens [Walus 2005]
- 0.14 mM for L-Leu-7-amido-4-methylcoumarin (pH 8.0, 37°C); Escherichia coli [Bhosale 2010]
- 0.14 mM for L-Met-7-amido-4-methylcoumarin (pH 8.0, 37°C); Escherichia coli [Bhosale 2010]
- 0.16 mM for Gly-7-amido-4-methylcoumarin (pH 8.0, 37°C); Escherichia coli [Bhosale 2010]
- 0.164 mM for Ala-Ala-Phe-7-amido-4-methylcoumarin (pH 5.0, 37°C, mutant enzyme D327A); Homo sapiens [Walus 2005]
- 0.17 mM for Ala-Phe-Pro-beta-naphthylamide (wild type enzyme, in 20 mM Tris-HCl (pH 7.0) at 37°C); Porphyromonas gingivalis [Xu 2008]
- 0.17 mM for L-Lys-4-nitroanilide (pH 8.0, 37°C); Escherichia coli [Bhosale 2010]
- 0.25 mM for Ala-Ala-Phe-7-amido-4-methylcoumarin; Homo sapiens [Lees 1990]
- 0.25 mM for Leu-Gly-Gly; Macaca fuscata [Hayashi 1980]
- 0.33 mM for L-Ala-L-Ala-L-Phe-7-amido-4-methylcoumarin (pH 8.0, 37°C); Escherichia coli [Bhosale 2010]
- 0.33 mM for Phe-Gly-Gly; Macaca fuscata [Hayashi 1980]
- 0.38 mM for Gly-Ala-Pro-beta-naphthylamide (mutant enzyme E636A, in 20 mM Tris-HCl (pH 7.0) at 37°C); Porphyromonas gingivalis [Xu 2008]
- 0.4 mM for Leu-Gly-Gly; Rattus norvegicus [Sachs 1982]
- 0.401 mM for L-Asp-7-amido-4-methylcoumarin (pH 8.0, 37°C); Escherichia coli [Bhosale 2010]
- 0.42 mM for Gly-Ala-Pro-beta-naphthylamide (in 20 mM Tris-HCl buffer (pH 7.0), at 37°C); Serratia marcescens [Ito 2006]
- 0.42 mM for Gly-Ala-Pro-beta-naphthylamide (wild type enzyme, in 20 mM Tris-HCl (pH 7.0) at 37°C); Porphyromonas gingivalis [Xu 2008]
- 0.52 mM for Ala-Ala-Ala; Oryctolagus cuniculus [Doumeng 1979]
- 0.53 mM for Leu-Gly-Gly; Rattus norvegicus [Frick 1985]
- 0.55 mM for Leu-Gly-Gly; Oryctolagus cuniculus [Doumeng 1979]
- 0.6 mM for Leu-Gly-Gly; Lactobacillus helveticus [Savijoki 2000]
- 0.85 mM for Ala-Phe-Pro-beta-naphthylamide (mutant enzyme E636A, in 20 mM Tris-HCl (pH 7.0) at 37°C); Porphyromonas gingivalis [Xu 2008]
- 0.9 mM for Phe-Gly-Gly; Rattus norvegicus [Sachs 1982]
- 1.1 mM for Phe-Gly-Gly; Latilactobacillus sakei [Sanz 1998]
- 1.3 mM for L-Pro-Gly-Gly; Oryctolagus cuniculus [Doumeng 1979]
- 1.4 mM for Ala-Ala-D-Ala; Oryctolagus cuniculus [Doumeng 1979]
- 1.4 mM for L-Ala-Gly-Gly; Oryctolagus cuniculus [Doumeng 1979]
- 13 mM for Gly-Gly-Phe; Latilactobacillus sakei [Sanz 1998]
- 2.6 mM for Met-Gly-Gly; Lactobacillus helveticus [Savijoki 2000]
- 20 mM for Gly-Gly-Gly; Sus scrofa [Chenoweth 1973a]
- 3.3 mM for Met-Ala-Ser (pH 7.4, 55°C, in presence of 0.004 mM Zn2+); Bacillus subtilis [Cha 2000]
- 3.5 mM for Met-Ala-Ser (pH 7.4, 55°C, in presence of 0.004 mM Co2+); Bacillus subtilis [Cha 2000]
- 4.3 mM for Met-Ala-Ser; Bacillus subtilis [Park 1999]
- 4.91 mM for Gly-Gly-Phe; Lactococcus lactis [Mulholland 1993]
- 5.1 mM for Met-Ala-Ser (pH 7.4, 55°C, without metal); Bacillus subtilis [Cha 2000]
- 5.3 mM for Met-Gly-Gly; Escherichia coli [Hermsdorf 1978]
- 7.5 mM for Gly-Gly-Gly; Oryctolagus cuniculus [Doumeng 1979]

kcat:
- 0.04-1.97 s-1 for Ala-Ala-Phe-7-amido-4-methylcoumarin (pH 5.0, 37°C, mutant enzyme D276A); Homo sapiens [Walus 2005]
- 0.12 s-1 for Ala-Ala-Phe-7-amido-4-methylcoumarin (pH 5.0, 37°C, mutant enzyme S475A); Homo sapiens [Walus 2005]
- 0.56 s-1 for Arg-Ser-Arg (calculated value, wild type enzyme); Homo sapiens [Tholander 2007]
- 1.52 s-1 for Ala-Ala-Phe-7-amido-4-methylcoumarin (pH 5.0, 37°C, mutant enzyme D360A); Homo sapiens [Walus 2005]
- 1.54 s-1 for Ala-Ala-Phe-7-amido-4-methylcoumarin (pH 5.0, 37°C, mutant enzyme E272A); Homo sapiens [Walus 2005]
- 11.7 s-1 for L-Asp-7-amido-4-methylcoumarin (pH 8.0, 37°C); Escherichia coli [Bhosale 2010]
- 12 s-1 for Gly-7-amido-4-methylcoumarin (pH 8.0, 37°C); Escherichia coli [Bhosale 2010]
- 14 s-1 for L-Met-7-amido-4-methylcoumarin (pH 8.0, 37°C); Escherichia coli [Bhosale 2010]
- 14.3 s-1 for L-Lys-4-nitroanilide (pH 8.0, 37°C); Escherichia coli [Bhosale 2010]
- 14.4 s-1 for L-Ala-L-Ala-L-Phe-7-amido-4-methylcoumarin (pH 8.0, 37°C); Escherichia coli [Bhosale 2010]
- 19 s-1 for L-Leu-7-amido-4-methylcoumarin (pH 8.0, 37°C); Escherichia coli [Bhosale 2010]
- 2030 s-1 for Gly-Gly-Gly; Sus scrofa [Chenoweth 1973a]
- 265 s-1 for Gly-Ala-Pro-beta-naphthylamide (mutant enzyme E636A, in 20 mM Tris-HCl (pH 7.0) at 37°C); Porphyromonas gingivalis [Xu 2008]
- 3.22 s-1 for Ala-Ala-Phe-7-amido-4-methylcoumarin (pH 5.0, 37°C, wild-type enzyme); Homo sapiens [Walus 2005]
- 354 s-1 for Gly-Ala-Pro-beta-naphthylamide (in 20 mM Tris-HCl buffer (pH 7.0), at 37°C); Serratia marcescens [Ito 2006]
- 354 s-1 for Gly-Ala-Pro-beta-naphthylamide (wild type enzyme, in 20 mM Tris-HCl (pH 7.0) at 37°C); Porphyromonas gingivalis [Xu 2008]
- 4.22 s-1 for Ala-Ala-Phe-7-amido-4-methylcoumarin (pH 5.0, 37°C, mutant enzyme D327A); Homo sapiens [Walus 2005]
- 41.66 s-1 for Ala-Ala-Phe-7-amido-4-methylcoumarin (pH 5.0, 37°C, wild-type enzyme); Homo sapiens [Walus 2005]
- 5.3 s-1 for Arg-Ala-Arg (calculated value, wild type enzyme); Homo sapiens [Tholander 2007]
- 511 s-1 for Ala-Phe-Pro-beta-naphthylamide (wild type enzyme, in 20 mM Tris-HCl (pH 7.0) at 37°C); Porphyromonas gingivalis [Xu 2008]
- 6.8 s-1 for Ala-Phe-Pro-beta-naphthylamide (mutant enzyme E636A, in 20 mM Tris-HCl (pH 7.0) at 37°C); Porphyromonas gingivalis [Xu 2008]
- 9.36 s-1 for Ala-Ala-Phe-7-amido-4-methylcoumarin (pH 5.0, 37°C, mutant enzyme D276A); Homo sapiens [Walus 2005]

References:
[Morgan 1986] Morgan, J.G.; Donlon, J. Kinetics of inhibition of guinea-pig intestinal aminotripeptidases (1986), Biochem. Soc. Trans., 14, 458-459.
[Morgan 1985] Morgan, J.G.; Donlan, J. Purification and characterization of two aminopeptidases from guinea-pig small-intestinal mucosa. Cavian intestinal tripeptide hydrolases (1985), Eur. J. Biochem., 146, 429-435.
[Frick 1985] Frick, L.; Wolfenden, R. Mechanistic implications of the inhibition of peptidases by amino aldehydes and bestatin (1985), Biochim. Biophys. Acta, 829, 311-318.
[Sachs 1982] Sachs, L.; Marks, N. A highly specific aminotripeptidase of rat brain cytosol. Substrate specificity and effects of inhibitors (1982), Biochim. Biophys. Acta, 706, 229-238.
[Parker 1980] Parker, D.D.; Naider, F.; Becker, J.M. Separation of peptide transport and hydrolysis in trimethionine uptake by Saccharomyces cerevisiae (1980), J. Bacteriol., 143, 1066-1069.
[Hayashi 1980] Hayashi, M.; Oshima, K. Isolation and characterization of aminotripeptidase from monkey brain (1980), J. Biochem., 87, 1403-1411.
[Wells 1979] Wells, G.P.; Nicholson, J.A.; Peters, T.J. Subcellular localisation of di- and tripeptidases in guinea pig and rat enterocytes (1979), Biochim. Biophys. Acta, 569, 82-88.
[Doumeng 1979] Doumeng, C.; Maroux, S. Aminotripeptidase, a cytosol enzyme from rabbit intestinal mucosa (1979), Biochem. J., 177, 801-808.
[Hermsdorf 1978] Hermsdorf, C.L. Tripeptide-specific aminopeptidase from Escherichia coli AJ005 (1978), Biochemistry, 17, 3370-3376.
[Strauch 1983] Strauch, K.L.; Miller, C.G. Isolation and characterization Salmonella typhimurium mutants lacking a tripeptidase (peptidase T) (1983), J. Bacteriol., 154, 763-771.
[Balerna 1974] Balerna, M.; Zuber, H. Thermophilic aminopeptidase from Bacillus stearothermophilus. IV (1974), Int. J. Pept. Protein Res., 6, 499-514.
[Chenoweth 1973a] Chenoweth, D.; Mitchel, R.E.J.; Smith, E.L. Aminotripeptidase of swine kidney. I. Isolation and characterization of three different forms; utility of the enzyme in sequence work (1973), J. Biol. Chem., 248, 1672-1683.
[Chenoweth 1973b] Chenoweth, D.; Brown, D.M.; Valenzuela, A.; Smith, E.L. Aminotripeptidase of swine kidney. II. Amino acid composition and molecular weight (1973), J. Biol. Chem., 248, 1684-1686.
[Simitsopoulou 1997] Simitsopoulou, M.; Vafopoulou, A.; Choli-Papadopoulou, T.; Alichanidis, E. Purification and partial characterization of a tripeptidase from Pediococcus pentosaceus K9.2 (1997), Appl. Environ. Microbiol., 63, 4872-4876.
[Mulholland 1993] Mulholland, G.; Movahedi, S.; Hague, G.; Kasumi, T. Monitoring tripeptidase activity using capillary electrophoresis. Comparison with the ninhydrin assay (1993), J. Chromatogr., 636, 63-68.
[Hiraoka 1993] Hiraoka, B.Y.; Harada, M. Purification and characterization of tripeptide aminopeptidase from bovine dental follicles (1993), Mol. Cell. Biochem., 129, 87-92.
[Lees 1990] Lees, T.; Lauffart, B.; McDermott, J.; Gibson, A.; Mantle, D. Purification and characterization of tripeptidyl-aminopeptidase from human cerebral cortex (1990), Biochem. Soc. Trans., 18, 667.
[Watanabe 1992] Watanabe, Y.; Kumargai, Y.; Fujimoto, Y. Acidic tripeptidyl aminopeptidase in rat liver tritosomes: partial purification and determination of its primary substrate specificity (1992), Biochem. Int., 27, 869-877.
[Park 1999] Park, Y.S.; Cha, M.H.; Yong, W.M.; Kim, H.J.; Chung, I.Y.; Lee, Y.S. The purification and characterization of Bacillus subtilis tripeptidase (pepT) (1999), J. Biochem. Mol. Biol., 32, 239-246.
[Mantle 1991] Mantle, D. Characterization of dipeptidyl and tripeptidyl aminopeptidases in human kidney soluble fraction (1991), Clin. Chim. Acta, 196, 135-142.
[Sanz 1998] Sanz, Y.; Mulholland, F.; Toldra, F. Purification and Characterization of a Tripeptidase from Lactobacillus sake (1998), J. Agric. Food Chem., 46, 349-353.
[Hakansson 2000] Hakansson, K.; Broder, D.; Wang, A.H.; Miller, C.G. Crystallization of peptidase T from Salmonella typhimurium (2000), Acta Crystallogr. Sect. D, 56, 924-926.
[Savijoki 2000] Savijoki, K.; Palva, A. Purification and molecular characterization of a tripeptidase (PepT) from Lactobacillus helveticus (2000), Appl. Environ. Microbiol., 66, 794-800.
[Hakansson 2002] Hakansson, K.; Miller, C.G. Structure of peptidase T from Salmonella typhimurium (2002), Eur. J. Biochem., 269, 443-450.
[Cha 2000] Cha, M.H.; Yong, W.M.; Lee, S.M.; Lee, Y.S.; Chung, I.Y. The biochemical and molecular characterization of recombinant Bacillus subtilis tripeptidase (PepT) as a zinc-dependent metalloenzyme (2000), Mol. Cells, 10, 423-431.
[Walus 2005] Walus, M.; Kida, E.; Wisniewski, K.E.; Golabek, A.A. Ser475, Glu272, Asp276, Asp327, and Asp360 are involved in catalytic activity of human tripeptidyl-peptidase I (2005), FEBS Lett., 579, 1383-1388.
[Book 2005] Book, A.J.; Yang, P.; Scalf, M.; Smith, L.M.; Vierstra, R.D. Tripeptidyl peptidase II. An oligomeric protease complex from Arabidopsis (2005), Plant Physiol., 138, 1046-1057.
[Naujokat 2007] Naujokat, C.; Fuchs, D.; Berges, C. Adaptive modification and flexibility of the proteasome system in response to proteasome inhibition (2007), Biochim. Biophys. Acta, 1773, 1389-1397.
[Levengood 2008] Levengood, M.R.; van der Donk, W.A. Use of lantibiotic synthetases for the preparation of bioactive constrained peptides (2008), Bioorg. Med. Chem. Lett., 18, 3025-3028.
[Hong 2007] Hong, X.; Lei, L.; Kuenert, B.; Naredla, R.; Applequist, S.E.; Grandien, A.; Glas, R. Tripeptidyl-peptidase II controls DNA damage responses and in vivo gamma-irradiation resistance of tumors (2007), Cancer Res., 67, 7165-7174.
[Bhutani 2007] Bhutani, N.; Venkatraman, P.; Goldberg, A.L. Puromycin-sensitive aminopeptidase is the major peptidase responsible for digesting polyglutamine sequences released by proteasomes during protein degradation (2007), EMBO J., 26, 1385-1396.
[McKay 2007] McKay, R.M.; McKay, J.P.; Suh, J.M.; Avery, L.; Graff, J.M. Tripeptidyl peptidase II promotes fat formation in a conserved fashion (2007), EMBO Rep., 8, 1183-1189.
[Basler 2007] Basler, M.; Groettrup, M. No essential role for tripeptidyl peptidase II for the processing of LCMV-derived T cell epitopes (2007), Eur. J. Immunol., 37, 896-904.
[Endert 2008] Endert, P. Role of tripeptidyl peptidase II in MHC class I antigen processing - the end of controversies? (2008), Eur. J. Immunol., 38, 609-613.
[Lindas 2007] Lindas, A.C.; Tomkinson, B. Characterization of the promoter of the gene encoding human tripeptidyl-peptidase II and identification of upstream silencer elements (2007), Gene, 393, 62-69.
[Firat 2007] Firat, E.; Huai, J.; Saveanu, L.; Gaedicke, S.; Aichele, P.; Eichmann, K.; van Endert, P.; Niedermann, G. Analysis of direct and cross-presentation of antigens in TPPII knockout mice (2007), J. Immunol., 179, 8137-8145.
[Ito 2006] Ito, K.; Nakajima, Y.; Xu, Y.; Yamada, N.; Onohara, Y.; Ito, T.; Matsubara, F.; Kabashima, T.; Nakayama, K.; Yoshimoto, T. Crystal structure and mechanism of tripeptidyl activity of prolyl tripeptidyl aminopeptidase from Porphyromonas gingivalis (2006), J. Mol. Biol., 362, 228-240.
[Xu 2008] Xu, Y.; Nakajima, Y.; Ito, K.; Zheng, H.; Oyama, H.; Heiser, U.; Hoffmann, T.; Gaertner, U.T.; Demuth, H.U.; Yoshimoto, T. Novel inhibitor for prolyl tripeptidyl aminopeptidase from Porphyromonas gingivalis and details of substrate-recognition mechanism (2008), J. Mol. Biol., 375, 708-719.
[Chikuma 2007] Chikuma, T.; Shimizu, M.; Tsuchiya, Y.; Kato, T.; Hojo, H. Axonal transports of tripeptidyl peptidase II in rat sciatic nerves (2007), Neurochem. Int., 50, 236-242.
[Huai 2008] Huai, J.; Firat, E.; Nil, A.; Million, D.; Gaedicke, S.; Kanzler, B.; Freudenberg, M.; van Endert, P.; Kohler, G.; Pahl, H.L.; Aichele, P.; Eichmann, K.; Niedermann, G. Activation of cellular death programs associated with immunosenescence-like phenotype in TPPII knockout mice (2008), Proc. Natl. Acad. Sci. USA, 105, 5177-5182.
[Tholander 2007] Tholander, F.; Haeggstroem, J.Z. Assay for rapid analysis of the tri-peptidase activity of LTA4 hydrolase (2007), Proteins Struct. Funct. Bioinform., 67, 1113-1118.
[Kazakov 2008] Kazakov, T.; Vondenhoff, G.H.; Datsenko, K.A.; Novikova, M.; Metlitskaya, A.; Wanner, B.L.; Severinov, K. Escherichia coli peptidase A, B, or N can process translation inhibitor microcin C (2008), J. Bacteriol., 190, 2607-2610.
[Bhosale 2010] Bhosale, M.; Pande, S.; Kumar, A.; Kairamkonda, S.; Nandi, D. Characterization of two M17 family members in Escherichia coli, Peptidase A and Peptidase B (2010), Biochem. Biophys. Res. Commun., 395, 76-81.